Pathway figure: Schematic Representation of DDR1-collagen signaling pathway in cancer
Paper: Signaling by discoidin domain receptor 1 in cancer metastasis. Mayur Gadiya, et al. Cell Adh Migr. 2018;12(4):315-323. PMC6363035, Figure 3
Possible Homo sapiens genes, matched automatically to the figure's text: NOTCH1, MAPK8, MAPK10, NOTCH4, MAPK9, NOTCH3, TM4SF1, PRKCA, NOTCH2, HES1, MAP3K20, CDH2, TERF2IP, MAP3K11, PTK2B, STAT3, JUN, SRC, RPS6

Caption: (a) Schematic Representation of DDR1-collagen signaling pathway in cancer. Collagen DDR1 interaction induces canonical and non-canonical signaling pathway which is summarize in the figure. Canonically interaction between collagen and DDR1 induces tyrosine phosphorylation of DDR1 and induces DDR1 kinase activation. DDR1 kinase activation induces Src, Notch and IKK signaling pathway. DDR1 also regulates Pyk2 mediate RAP1 activation that leads to epithelial to mesenchymal transition (EMT). Collagen also induces DDR1 and TM4SF1 interaction which is a kinase independent (Non-canonical; inside box) function of DDR1. DDR1-TM4SF1 interaction regulates survival and reactivation of breast cancer cells in metastatic site [].(b) Schematic Representation of DDR1-collagen signaling on induction/activation of MMP that regulates degradation of matrix and invasiveness of cancer cells.
